EC 7.1.1.6: plastoquinol-plastocyanin reductase (BRENDA) (part 1 of 2)
BRENDA pathways: photosynthesis
MetaCyc pathways: NADPH to cytochrome c oxidase via plastocyanin; cyclic electron flow; photosynthesis light reactions; succinate to chytochrome c oxidase via cytochrome c6; succinate to cytochrome c oxidase via plastocyanin

Gu, L.Q.; Yu, L.; Yu, C.A. A ubiquinone derivative that inhibits mitochondrial cytochrome b-c1 complex but not chloroplast cytochrome b6-f complex activity (1989), J. Biol. Chem., 264, 4506-4512.
Organisms: Spinacia oleracea
Protein: spinach
Substrates and products: 2,3-dimethyl-6-geranyl-1,4-benzoquinol + 3-chloro-5-hydroxyl-2-methyl-6-decyl-1,4-benzoquinone + H+ [side 1] -> 2,3-dimethyl-6-geranyl-1,4-benzoquinone + 3-chloro-5-hydroxyl-2-methyl-6-decyl-1,4-benzoquinol + H+[side 2]; plastoquinol + plastocyanin -> plastoquinone + reduced plastocyanin
Activators (+): 3-chloro-5-hydroxy-2-methyl-6-decyl-1,4-benzoquinone (activation with substrate 2,3-dimethyl-6-geranyl-1,4-benzoquinone)
Inhibitors (-): 2,5-dibromo-3-methyl-6-isopropylbenzoquinone (DBMIB or dibromothymoquinone, 75% inhibition at 0.005 mM, reactivation by 3-chloro-5-hydroxyl-2-methyl-6-decyl-1,4-benzoquinone)
KM: 0.0032-0.0039 mM for 2,3-dimethyl-6-geranyl-1,4-benzoquinol (depending on presence of activator)
Localisation: thylakoid
Source tissue: leaf

Malkin, R. Cytochrome b/f6 complex in cyanobacteria: common components of respiratory and photosynthetic electron transport systems (1988), Methods Enzymol., 167, 341-349.
Organisms: Trichormus variabilis
Protein: cyanobacterium
Substrates and products: plastoquinol + plastocyanin -> plastoquinone + reduced plastocyanin (best electron acceptors: plastocyanin from Anabaena variabilis, cytochrome c-553 from Anabaena variabilis, cytochrome c from horse heart); plastoquinol + plastocyanin -> plastoquinone + reduced plastocyanin (best electron donor: plastoquinol-9)
Inhibitors (-): 2,5-dibromo-3-methyl-6-isopropylbenzoquinone; 2-Iodo-6-isopropyl-3-methyl-2',2,4'-trinitrodiphenyl ether (DNP-INT); 5-(n-undecyl)-6-hydroxy-4,7-dioxobenzothiazole (UHDBT); Stigmatellin
Specific activity: specific activity depends on electron donor and acceptor
Localisation: thylakoid
Subunits: ratio cytochrome b563:cytochrome f:Rieske Fe-S protein 2:1:1
Storage: -156°C, best stability, or -80°C or -20°C

Stirewalt, V.L.; Bryant, D.A. Molecular cloning and nucleotide sequence of the petG gene of the cyanelle genome of Cyanophora paradoxa (1989), Nucleic Acids Res., 17, 10095.
Organisms: Cyanophora paradoxa
Localisation: thylakoid
Cloning: subunit V

Adam, Z.; Malkin, R. Reconstitution of isolated Rieske Fe-S protein into a Rieske-depleted cytochrome b6-f complex (1987), FEBS Lett., 225, 67-71.
Organisms: Spinacia oleracea
Specific activity: specific activity after depletion and reconstitution with Rieske protein
Localisation: thylakoid
Source tissue: leaf
Molecular weight: 20000 Da (Rieske FeS-Protein, SDS-PAGE)
Purification: Rieske Fe-S protein
Renaturation: reconstitution of Rieske Fe-S protein into cytochrome b6-f complex

Black, M.T.; Widger, W.R.; Cramer, W.A. Large-scale purification of active cytochrome b6/f complex from spinach chloroplasts (1987), Arch. Biochem. Biophys., 252, 655-661.
Organisms: Spinacia oleracea
Substrates and products: plastoquinol + cytochrome f -> plastoquinone + reduced cytochrome f; plastoquinol + plastocyanin -> plastoquinone + reduced plastocyanin
Metals and ions: Fe (2.1 mol nonheme iron per mol of cytochrome f)
Inhibitors (-): 2,5-dibromo-3-methyl-6-isopropylbenzoquinone
kcat: 14-34 s-1 for cytochrome f
Localisation: chloroplast; thylakoid
Source tissue: leaf
Subunits: complex consists of the following polypeptides: cytochrome f MW 33000, cytochrome b563 MW 23500, Rieske FeS protein MW20000, subunit IV MW 17000, SDS-PAGE
Molecular weight: 95000 Da (calculation from subunit size assuming stoichiometry of 1:1:1:1)
Purification: 90% pure

Malkin, R. Interaction of stigmatellin and DNP-INT with the Rieske iron-sulfur center of the chloroplast cytochrome b6-f complex (1986), FEBS Lett., 208, 317-320.
Organisms: Spinacia oleracea
Inhibitors (-): 2-Iodo-6-isopropyl-3-methyl-2',2,4'-trinitrodiphenyl ether (DNP-INT, inhibits Rieske protein); Stigmatellin (inhibits Rieske protein)
Localisation: chloroplast; thylakoid
Source tissue: leaf

Lam, E. Nearest-neighbor relationships of the constituent polypeptides in plastoquinol-plastocyanin oxidoreductase (1986), Biochim. Biophys. Acta, 848, 324-332.
Organisms: Spinacia oleracea
Localisation: thylakoid
Source tissue: leaf
Subunits: complex consists of the following polypeptides: cytochrome f MW 35000, cytochrome b6 MW 20000, Rieske FeS protein MW 18000, subunit IV MW 16000, SDS-PAGE, structure-function relationship of subunits
Molecular weight: MW of products after cross linking glutaraldehyde

Phillis, A.L.; Gray, J.C. Isolation and characterization of a cytochrome b-f complex from pea chloroplasts (1983), Eur. J. Biochem., 137, 553-560.
Organisms: Pisum sativum
Protein: pea
Localisation: chloroplast
Source tissue: leaf
Subunits: complex consists of the following polypeptides: cytochrome f MW 37300, cytochrome b6 MW 19500, Rieske FeS protein MW 19000, subunit IV MW 15200, SDS-PAGE

Hurt, E.C.; Gabellini, N.; Shahak, Y.; Lochau, W.; Hauska, G. Extra proton translocation and membrane potential generation--universal properties of cytochrome bc1/b6f complexes reconstituted into liposomes (1983), Arch. Biochem. Biophys., 225, 879-885.
Organisms: Spinacia oleracea, Trichormus variabilis
Protein: spinach [Spinacia oleracea]
Substrates and products: proton translocation with b6-f complex incorporated into liposomes [Spinacia oleracea, Trichormus variabilis]
Activators (+): valinomycin (2.3fold stimulation of reconstituted cytochrome complexes, effect can be enhanced by addition of nigericin) [Spinacia oleracea, Trichormus variabilis]
Localisation: chloroplast [Spinacia oleracea, Trichormus variabilis]
Source tissue: leaf [Spinacia oleracea]

Clark, R.D.; Hind, G. Isolation of a five-polypeptide cytochrome b-f complex from spinach chloroplasts (1983), J. Biol. Chem., 258, 10348-10354.
Organisms: Spinacia oleracea
Substrates and products: plastoquinol + plastocyanin -> plastoquinone + reduced plastocyanin
Cofactors: heme
Inhibitors (-): 2-heptyl-4-hydroxyquinoline N-oxide (inhibition at low concentrations, 0.001-0.002 mM); 2-Iodo-6-isopropyl-3-methyl-2',2,4'-trinitrodiphenyl ether; 5-(n-undecyl)-6-hydroxy-4,7-dioxobenzothiazole (inhibition at low concentrations, 0.001-0.002 mM)
KM: 0.009 mM for plastoquinol
Source tissue: leaf
Subunits: complex consists of the following polypeptides: cytochrome f MW 33500 cytochrome b563 MW 22000, Rieske FeS protein MW 19000, subunit IV MW 16500, and a polypeptide with the molecular weight of 37000, SDS-PAGE
Stability: most stable in cholate buffer; PMSF prevents proteolysis during purification
Storage: 0°C, 4 days months

Oettmeier, W.; Masson, K.; Olschewski, E. Photoaffinity labelling of chloroplast cytochrome b6-f complex by an inhibitor azido-derivate (1983), FEBS Lett., 155, 241-244.
Organisms: Spinacia oleracea
Cofactors: heme (three heme-carrying polypeptides per enzyme)
Inhibitors (-): 2-azido-2',2,4'-trinitro-6-sec-butyl-diphenyl ether (DNP-ANT, 50% inhibition at 0.00015 mM); 2-Iodo-6-isopropyl-3-methyl-2',2,4'-trinitrodiphenyl ether (50% inhibition at 0.00012 mM)
Localisation: chloroplast
Source tissue: leaf

Hauska, G.; Hurt, E.; Gabellini, N.; Lockau, W. Comparative aspects of quinol-cytochrome c/plastocyanin oxidoreductases (1983), Biochim. Biophys. Acta, 726, 97-133.
Organisms: Spinacia oleracea, Trichormus variabilis
Reaction and mechanism: plastoquinol + 2 oxidized plastocyanin + 2 H+[side 1] = plastoquinone + 2 reduced plastocyanin + 4 H+[side 2] (mechanism) [Spinacia oleracea]
Substrates and products: plastoquinol + cytochrome c1 -> plastoquinone + reduced cytochrome c1 [Trichormus variabilis]; plastoquinol + plastocyanin -> plastoquinone + reduced plastocyanin [Trichormus variabilis]; plastoquinol + plastocyanin -> plastoquinone + reduced plastocyanin (enzyme also reduces algal cytochrome c) [Spinacia oleracea]
Cofactors: heme [Spinacia oleracea]; heme (two heme-carrying polypeptides per enzyme) [Trichormus variabilis]
Inhibitors (-): 2,5-dibromo-3-methyl-6-isopropylbenzoquinone [Spinacia oleracea, Trichormus variabilis]; 2-Iodo-6-isopropyl-3-methyl-2',2,4'-trinitrodiphenyl ether [Spinacia oleracea, Trichormus variabilis]; 5-(n-undecyl)-6-hydroxy-4,7-dioxobenzothiazole [Spinacia oleracea, Trichormus variabilis]; overview [Spinacia oleracea, Trichormus variabilis]
kcat: 0.333 s-1 for cytochrome c1 [Trichormus variabilis]
Source tissue: leaf [Spinacia oleracea]
Subunits: complex consists of the following polypeptides: cytochrome f MW 31000, cytochrome b6 MW 22000, Rieske FeS protein MW 22000, and a polypeptide with the molecular weight of 16000, SDS-PAGE [Trichormus variabilis]; complex consists of the following polypeptides: cytochrome f MW 33000, cytochrome b6 MW 23000, Rieske FeS protein MW 20000, and a polypeptide with the molecular weight of 17000, SDS-PAGE [Spinacia oleracea]; ratio cytochrome b563:cytochrome f:Rieske Fe-S protein 2:1:1 [Trichormus variabilis]
Molecular weight: 142000 Da (calculation from cytochrome f content) [Spinacia oleracea]; 160000 Da (calculation from ultraviolet spectrum assuming subunit stoichiometry of 1:2:1:2) [Spinacia oleracea]; 185000 Da (gel filtration) [Spinacia oleracea]
pH optimum: 8 [Spinacia oleracea, Trichormus variabilis]
Renaturation: enzyme reacts with purified photosystem I reaction centers in the micellar state if plastocyanin is present [Spinacia oleracea]; reconstitution into lipid vesicles [Spinacia oleracea, Trichormus variabilis]

Hurt, E.; Hauska, G.; Malkin, R. Isolation of the Rieske iron-sulfur protein from the cytochrome b6/f complex of spinach chloroplasts (1981), FEBS Lett., 134, 1-5.
Organisms: Spinacia oleracea
Metals and ions: Fe (subunit IV: 3.1 mol nonheme iron per mol)
Inhibitors (-): 2,5-dibromo-3-methyl-6-isopropylbenzoquinone
Localisation: chloroplast
Source tissue: leaf
Molecular weight: 20000 Da (Rieske FeS-Protein, SDS-PAGE)
Purification: Rieske Fe-S protein

Hurt, E.; Hauska, G. A cytochrome f/b6 complex of five polypeptides with plastoquinol-plastocyanin-oxidoreductase activity from spinach chloroplasts (1981), Eur. J. Biochem., 117, 591-599.
Organisms: Spinacia oleracea
Substrates and products: plastoquinol + cytochrome f -> plastoquinone + reduced cytochrome f
Metals and ions: Fe (2 nonheme irons per mol of cytochrome f)
Inhibitors (-): 2,5-dibromo-3-methyl-6-isopropylbenzoquinone; 2-Iodo-6-isopropyl-3-methyl-2',2,4'-trinitrodiphenyl ether; bathophenanthroline
kcat: 14-34 s-1 for cytochrome f
Specific activity: 14-20 micromol cytochrome c-552 reduced per nmol cytochrome f per h
Localisation: thylakoid
Source tissue: leaf
Subunits: complex consists of polypeptides with the following molecular weights: 34000, 33000, 23500, 20000, 17500, SDS-PAGE
Molecular weight: 128000 Da (molecular mass added up after SDS-PAGE of subunits); 142000 Da (calculation from cytochrome f content)
pH optimum: 8
Purification: five polypeptides
Renaturation: reconstitution with lipids from spinach chloroplasts

Oettmeier, W.; Dostatni, R.; Majewski, C.; H๖fle, G.; Fecker, T.; Kunze, B.; Reichenbach, H. The aurachins, naturally occurring inhibitors of photosynthetic electron flow through photosystem II and the cytochrome b6/f-complex (1990), Z. Naturforsch. C, 45, 322-328.
Organisms: Spinacia oleracea
Inhibitors (-): aurachin A (weak inhibitor); aurachin B (weak inhibitor); aurachin C; aurachin D
Localisation: thylakoid

Doyle, M.P.; Li, L.B.; Yu, L.; Yu, C.A. Identification of a Mr = 17,000 protein as the plastoquinone-binding protein in the cytochrome b6-f complex from spinach chloroplasts (1989), J. Biol. Chem., 264, 1387-1392.
Organisms: Spinacia oleracea
Inhibitors (-): 2,5-dibromo-3-methyl-6-isopropylbenzoquinone; 3-Azido-2-methyl-5-methoxy-6-(3,7-dimethyloctyl)-1,4-benzoquinone (azido-Q, 45% inhibition at 30 mol inhibitor per 1 mol cytochrome f); 5-(n-undecyl)-6-hydroxy-4,7-dioxobenzothiazole
Localisation: thylakoid
Source tissue: leaf
Post-translational modification: glycolipoprotein
Subunits: complex consists of polypeptides with the following molecular weights: 33000, 23500, 20000, 17000, SDS-PAGE

Wynn, R.M.; Bertsch, J.; Bruce, B.D.; Malkin, R. Green algal cytochrome b6-f complexes: isolation and characterization from Dunaliella saline, Chlamydomonas reinhardtii and Scenedesmus obliquus (1988), Biochim. Biophys. Acta, 935, 115-122.
Organisms: Chlamydomonas reinhardtii, Dunaliella salina, Tetradesmus obliquus
Substrates and products: duroquinol + plastocyanin -> duroquinone + reduced plastocyanin [Chlamydomonas reinhardtii, Tetradesmus obliquus, Dunaliella salina]
Inhibitors (-): 2,5-dibromo-3-methyl-6-isopropylbenzoquinone [Chlamydomonas reinhardtii, Dunaliella salina, Tetradesmus obliquus]; 2-Iodo-6-isopropyl-3-methyl-2',2,4'-trinitrodiphenyl ether [Chlamydomonas reinhardtii, Dunaliella salina, Tetradesmus obliquus]
Localisation: thylakoid [Chlamydomonas reinhardtii, Tetradesmus obliquus, Dunaliella salina]
Subunits: complex consists of polypeptides with the following molecular weights: 35000, 23000, 20000, 16000, SDS-PAGE [Tetradesmus obliquus]; complex consists of polypeptides with the following molecular weights: 35000, 23000, 19000, 16000, SDS-PAGE [Chlamydomonas reinhardtii]; complex consists of polypeptides with the following molecular weights: 37000, 23000, 16000, SDS-PAGE [Dunaliella salina]
Storage: -20°C [Chlamydomonas reinhardtii, Tetradesmus obliquus, Dunaliella salina]

Hauska, G. Preparation of electrogenic, proton-transporting cytochrome complexes of the b6f-type (chloroplasts and cyanobacteria) and bc1-type (Rhodopseudomonas sphaeroides) (1986), Methods Enzymol., 126, 271-285.
Organisms: Spinacia oleracea, Trichormus variabilis
Inhibitors (-): 2,5-dibromo-3-methyl-6-isopropylbenzoquinone [Spinacia oleracea, Trichormus variabilis]; Triton X-100 [Spinacia oleracea, Trichormus variabilis]
Localisation: chloroplast [Spinacia oleracea, Trichormus variabilis]
Source tissue: leaf [Spinacia oleracea]

Morrissey, P.J.; McCauley, S.W.; Melis, A. Differential detergent-solubilization of integral thylakoid membrane complexes in spinach chloroplasts. Localization of photosystem II, cytochrome b6-f complex and photosystem I (1986), Eur. J. Biochem., 160, 389-393.
Organisms: Spinacia oleracea
Protein: spinach
Localisation: thylakoid
Source tissue: leaf

Lemaire, C.; Girard-Bascou, J.; Wollman, F.A.; Bennoun, P. Studies on the cytochrome b6/f complex. I. Characterization of the complex subunits in Chlamydomonas reinhardtii (1986), Biochim. Biophys. Acta, 851, 229-238.
Organisms: Chlamydomonas reinhardtii, Spinacia oleracea
Protein: wild type and mutants [Chlamydomonas reinhardtii]; spinach [Spinacia oleracea]
Cofactors: heme [Chlamydomonas reinhardtii, Spinacia oleracea]
Localisation: thylakoid [Chlamydomonas reinhardtii, Spinacia oleracea]
Subunits: subunits of wild type and mutants [Chlamydomonas reinhardtii]

Olive, J.; Vallon, O.; Wollman, F.A.; Recouvreur, M.; Bennoun, P. Studies on the cytochrome b6/f complex. II. Localization of the complex in the thylakoid membranes from spinach and Chlamydomonas reinhardtii by immunocytochemistry and freeze fracture analysis of b6/f mutants (1986), Biochim. Biophys. Acta, 851, 239-248.
Organisms: Chlamydomonas reinhardtii
Localisation: thylakoid of chloroplasts, regional localization
Organism: wild type and mutants

Melis, A.; Svensson, P.; Albertsson, P.A. The domain organization of the chloroplast thylakoid membrane. Localization of photosystem I and the cytochrome b6/-f complex (1986), Biochim. Biophys. Acta, 850, 402-412.
Organisms: Spinacia oleracea
Localisation: thylakoid localized between the appressed and the non-appressed membranes
Source tissue: leaf

Allred, D.R.; Staehelin, L.A. Spatial organization of the cytochrome b6-f complex within chloroplast thylakoid membranes (1986), Biochim. Biophys. Acta, 849, 94-103.
Organisms: Pisum sativum, Spinacia oleracea
Protein: pea [Pisum sativum]
Localisation: thylakoid (localization throughout the thylakoid without specialized compartmentation) [Spinacia oleracea, Pisum sativum]
Source tissue: leaf [Spinacia oleracea, Pisum sativum]

Doyle, M.F.; Yu, C.A. Preparation and reconstitution of a phospholipid deficient cytochrome b6-f complex from spinach chloroplasts (1985), Biochem. Biophys. Res. Commun., 131, 700-706.
Organisms: Spinacia oleracea
Localisation: thylakoid
Source tissue: leaf
Subunits: complex consists of polypeptides with the following molecular weights: 34000, 33000, 23000, 20000, 17500, SDS-PAGE
Storage: -70°C, 30 mM Tris-succinate buffer, pH 6.5, 1% sodium cholate, 10% glycerol
Purification: plastoquinol and phospholipid deficient complex
Renaturation: reconstitution of lipid- and plastoquinone depleted complex

Ortiz, W.; Malkin, R. Topographical studies of the polypeptide subunits of the thylakoid cytochrome b6-f complex (1985), Biochim. Biophys. Acta, 808, 164-170.
Organisms: Spinacia oleracea
Protein: spinach
Cofactors: heme
Localisation: thylakoid (of chloroplasts, regional localization)
Source tissue: leaf
Subunits: complex consists of polypeptides with the following molecular weights: 33000, 23500, 20000, 17000, SDS-PAGE

Krinner, M.; Hauska, G.; Hurt, E.; Lockau, W. A cytochrome f-b6 complex with plastoquinol-cytochrome c oxidoreductase activity from Anabaena variabilis (1982), Biochim. Biophys. Acta, 681, 110-117.
Organisms: Trichormus variabilis
Substrates and products: plastoquinol + plastocyanin -> plastoquinone + reduced plastocyanin (best electron acceptors: plastocyanin from Anabaena variabilis, cytochrome c-553 from Anabaena variabilis, cytochrome c from horse heart); plastoquinol + plastocyanin -> plastoquinone + reduced plastocyanin (best electron donor: plastoquinol-9); plastoquinol-1 + oxidized plastocyanin + H+[side 1] -> plastoquinone-1 + reduced plastocyanin + H+[side 2]
Inhibitors (-): 2,5-dibromo-3-methyl-6-isopropylbenzoquinone; 2-Iodo-6-isopropyl-3-methyl-2',2,4'-trinitrodiphenyl ether; 3-(3',4'-dichlorophenyl)-1,1-dimethylurea; 5-(n-undecyl)-6-hydroxy-4,7-dioxobenzothiazole; bathophenanthroline
KM: 0.02 mM for plastoquinol-1; 0.04 mM for plastoquinol-9
Localisation: thylakoid
pH optimum: 7.5

Hurt, E.C.; Hauska, G.; Shahak, Y. Electrogenic proton translocation by the chloroplast cytochrome b6/f complex reconstituted into phospholipid vesicles (1982), FEBS Lett., 149, 211-216.
Organisms: Spinacia oleracea
Substrates and products: proton translocation with b6-f complex incorporated into liposomes
Activators (+): nigericin (0.0005 mg/ml); valinomycin (0.0005 mg/ml)
Inhibitors (-): carbonyl cyanide p-trifluoro-methoxy-phenylhydrazone (slight inhibition); Triton X-100 (slight inhibition)
Localisation: thylakoid
Source tissue: leaf
Renaturation: reconstitution into liposomes

Rich, P.; Heathcote, P.; Moss, D.A. Kinetic studies of electron transfer in a hybrid system constructed from the cytochrome bf complex and photosystem I (1987), Biochim. Biophys. Acta, 892, 138-151.
Organisms: Lactuca sp.
Protein: lettuce
Substrates and products: plastoquinol + plastocyanin -> plastoquinone + reduced plastocyanin (best electron donor is decylplastoquinol); plastoquinol + plastocyanin -> plastoquinone + reduced plastocyanin (best electron acceptor: ferricyanide)
Inhibitors (-): Stigmatellin
kcat: turnover number with several plastoquinol analogues

Breyton, C.; Tribet, C.; Olive, J.; Dubacq, J.P.; Popot, J.L. Dimer to monomer conversion of the cytochrome b6 f complex. Causes and consequences (1997), J. Biol. Chem., 272, 21892-21900.
Organisms: Chlamydomonas reinhardtii
Localisation: thylakoid
Subunits: dimer (2 * 128000, calculated from composition of subunits after gel filtration)
Molecular weight: 128000 Da (2 * 128000, calculated from composition of subunits after gel filtration); 310000 Da (calculated from the composition of subunits after gel filtration)

Fernandez-Velasco, J.G.; Jamshidi, A.; Gong, X.S.; Zhou, J.; Ueng, R.Y. Photosynthetic electron transfer through the cytochrome b6f complex can bypass cytochrome f (2001), J. Biol. Chem., 276, 30598-30607.
Organisms: Chlamydomonas reinhardtii
Protein: wild type and mutants
Natural substrates and products: plastoquinol + plastocyanin -> plastoquinone + reduced plastocyanin (Q-cycle, electron transfer in photosynthesis, cytochrome f is not an obligatory intermediate for electrons flowing though the cytochrome b6/f complex)
Substrates and products: plastoquinol + plastocyanin -> plastoquinone + reduced plastocyanin
Inhibitors (-): Stigmatellin (blocks cytochrome f reduction)
Variants: P2V (different stigmatellin-sensitive reduction kinetics compared to wild-type enzyme); P2V/R156A (different stigmatellin-sensitive reduction kinetics compared to wild-type enzyme); R156A (different stigmatellin-sensitive reduction kinetics compared to wild-type enzyme)

Gong, X.S.; Chung, S.; Fernandez-Velasco, J.G. Electron transfer and stability of the cytochrome b6f complex in a small domain deletion mutant of cytochrome f (2001), J. Biol. Chem., 276, 24365-24371.
Organisms: Chlamydomonas reinhardtii
Protein: deletion mutant
Inhibitors (-): Stigmatellin (inhibits the cytochrome b6/f electrogenic activities by blocking the plastoquinol oxidation site)
Variants: deletion of small domain of cytochrome f leads to changed kinetic parameters and faster degradation compared to the wild type enzyme
Stability: mutant enzyme is more instable than wild type enzyme

Lee, T.X.; Metzger, S.U.; Cho, Y.S.; Whitmarsh, J.; Kallas, T. Modification of inhibitor binding sites in the cytochrome bf complex by directed mutagenesis of cytochrome b6 in Synechococcus sp. PCC 7002 (2001), Biochim. Biophys. Acta, 1504, 235-247.
Organisms: Synechococcus sp.
Protein: cyanobacterium, PCC 7002, wild type and mutants
Inhibitors (-): 2,5-dibromo-3-methyl-6-isopropylbenzoquinone; Stigmatellin
Variants: A154G (increased resistance to 2,5-dibromo-3-methyl-6-isopropylbenzoquinone and stigmatellin); D148G (sensitivity to myxothiazol); S159A (increased resistance to 2,5-dibromo-3-methyl-6-isopropylbenzoquinone)

Molik, S.; Karnauchov, I.; Weidlich, C.; Herrmann, R.G.; Klosgen, R.B. The Rieske Fe/S protein of the cytochrome b6/f complex in chloroplasts: missing link in the evolution of protein transport pathways in chloroplasts? (2001), J. Biol. Chem., 276, 42761-42766.
Organisms: Spinacia oleracea
Localisation: thylakoid
Organism: spinach

Pierre, Y.; Breyton, C.; Kramer, D.; Popot, J.L. Purification and characterization of the cytochrome b6 f complex from Chlamydomonas reinhardtii (1995), J. Biol. Chem., 270, 29342-29349.
Organisms: Chlamydomonas reinhardtii
Substrates and products: plastoquinol + cytochrome f -> plastoquinone + reduced cytochrome f; plastoquinol + plastocyanin -> plastoquinone + reduced plastocyanin
Inhibitors (-): Stigmatellin (complete inhibition at 0.001 mM)
kcat: 4.17-5 s-1 for cytochrome f (with plastocyanin as acceptor)
Subunits: dimer (each subunit is present as 2 copies per b6/f dimer); complex consists of polypeptides with the following molecular weights: cytochrome f MW 39500, cytochrome b6 MW 18000, Rieske FeS protein MW 18500, subunit IV MW 12500 and 3 proteins with a MW of 4000 each, SDS-PAGE
Storage: 0°C, dark, 75% activity after 2 weeks

Roberts, A.G.; Bowman, M.K.; Kramer, D.M. Certain metal ions are inhibitors of cytochrome b6f complex 'Rieske' iron-sulfur protein domain movements (2002), Biochemistry, 41, 4070-4079.
Organisms: Spinacia oleracea
Inhibitors (-): 2,5-dibromo-3-methyl-6-isopropylbenzoquinone (inhibits Q0-site); Cu2+ (competitive with plastoquinol); Zn2+ (competitive with plastoquinol, non-competitive with cytochrome c)
Localisation: thylakoid

Soriano, G.M.; Cramer, W.A. Deuterium kinetic isotope effects in the p-side pathway for quinol oxidation by the cytochrome b6 f complex (2001), Biochemistry, 40, 15109-15116.
Organisms: Spinacia oleracea
Localisation: chloroplast
pH optimum: 8 (reduction rate of cytochrome f and b6 decrease at acidic pH)

Zito, F.; Finazzi, G.; Joliot, P.; Wollman, F.A. Glu78, from the conserved PEWY sequence of subunit IV, has a key function in cytochrome b6f turnover (1998), Biochemistry, 37, 10395-10403.
Organisms: Chlamydomonas reinhardtii
Protein: wild type and mutants
Variants: E78D (mutation in subunit IV, retained functional features of wild type configuration); E78K (mutation in subunit IV, decrease in the rate of the concerted oxidation process at the Q0 site); E78L (mutation in subunit IV, decrease in the rate of the concerted oxidation process at the Q0 site); E78N (mutation in subunit IV, modified characteristics of cytochrome b6/f turnover under repetitive flash illumination); E78Q (mutation in subunit IV, modified characteristics of cytochrome b6/f turnover under repetitive flash illumination)

Finazzi, G. Redox-coupled proton pumping activity in cytochrome b6f, as evidenced by the pH dependence of electron transfer in whole cells of Chlamydomonas reinhardtii (2002), Biochemistry, 41, 7475-7482.
Organisms: Chlamydomonas reinhardtii
Variants: E78K (comparison with wild-type values reveals that the mutated amino acid residue plays an essential role in plastoquinol oxidation at low pH, while it is not required for efficient activity at neutral pH, the residue is involved in gating the redox-coupled proton pumping activity); E78Q (comparison with wild-type values reveals that the mutated amino acid residue plays an essential role in plastoquinol oxidation at low pH, while it is not required for efficient activity at neutral pH, the residue is involved in gating the redox-coupled proton pumping activity)

Roberts, A.G.; Bowman, M.K.; Kramer, D.M. The ihibitor DBMIB povides isight into the functional architecture of the Qo site in the cytochrome b6f complex (2004), Biochemistry, 43, 7707-7716.
Organisms: Chlamydomonas reinhardtii, Mastigocladus laminosus
Inhibitors (-): 2,5-dibromo-3-methyl-6-isopropylbenzoquinone (the orientation of the iron sulfur protein is differentially affected by binding of one or two 2,5-dibromo-3-methyl-6-isopropylbenzoquinone molecules in the quinol oxidase pocket) [Chlamydomonas reinhardtii, Mastigocladus laminosus]
Names used: cytochrome b6f complex [Chlamydomonas reinhardtii, Mastigocladus laminosus]

Jahns, P.; Graf, M.; Munekage, Y.; Shikanai, T. Single point mutation in the Rieske iron-sulfur subunit of cytochrome b6/f leads to an altered pH dependence of plastoquinol oxidation in Arabidopsis (2002), FEBS Lett., 519, 99-102.
Organisms: Arabidopsis thaliana
Variants: P194L (mutation in the Rieske subunit of the cytochrome b6/f complex is characterized by a reduced electron transport activity at saturating light intensities in vivo. The electron transfer from cytochrome b6/f to photosystem I is not generally reduced in the mutant, but the pH dependence of the reaction is altered)
Names used: cytochrome b6/f complex

Schneider, D.; Berry, S.; Volkmer, T.; Seidler, A.; Roegner, M. PetC1 is the major Rieske iron-sulfur protein in the cytochrome b6f complex of Synechocystis sp. PCC 6803 (2004), J. Biol. Chem., 279, 39383-39388.
Organisms: Synechocystis sp. PCC 6803
Metals and ions: Iron (PetC1 is the major Rieske iron-sulfur protein in the cytochrome b6f complex. PetC2 can partly replace the dominating Rieske isoform PetC1, PetC3 is unable to functionally replace either PetC1 or PetC2 and may have a special function involving a special donor with a lower redox potential than plastoquinone)
Names used: cytochrome b6f complex

Whitelegge, J.P.; Zhang, H.; Aguilera, R.; Taylor, R.M.; Cramer, W.A. Full subunit coverage liquid chromatography electrospray ionization mass spectrometry (LCMS+) of an oligomeric membrane protein: cytochrome b6f complex from spinach and the cyanobacterium Mastigocladus laminosus (2002), Mol. Cell. Proteomics, 1, 816-827.
Organisms: Mastigocladus laminosus, Spinacia oleracea
Localisation: chloroplast [Spinacia oleracea]
Subunits: x * 32269 (cytochrome f) + x * 24709 (cytochrome b) + x * 19294 (subunit PetC) + x * 17528 (subunit PetD) + x * 4057 (subunit PetG) + x * 3841 (subunit PetM) + x * 3530 (subunit PetL) + x * 3303 (subunit PetN), electrospray ionization mass spectrometry [Mastigocladus laminosus]; x * 35313 (subunit FNR) + x * 31934 (cytochrome f) + x * 24886 (cytochrome b) + x * 18935 (subunit PetC) + x * 17311 (subunit PetD) + x * 4197 (subunit PetG) + x * 3971 (subunit PetM) + x * 3477 (subunit PetL) + x * 3197 (subunit PetN), electrospray ionization mass spectrometry [Spinacia oleracea]
Molecular weight: 17311 Da (x * 35313 (subunit FNR) + x * 31934 (cytochrome f) + x * 24886 (cytochrome b) + x * 18935 (subunit PetC) + x * 17311 (subunit PetD) + x * 4197 (subunit PetG) + x * 3971 (subunit PetM) + x * 3477 (subunit PetL) + x * 3197 (subunit PetN), electrospray ionization mass spectrometry) [Spinacia oleracea]; 17528 Da (x * 32269 (cytochrome f) + x * 24709 (cytochrome b) + x * 19294 (subunit PetC) + x * 17528 (subunit PetD) + x * 4057 (subunit PetG) + x * 3841 (subunit PetM) + x * 3530 (subunit PetL) + x * 3303 (subunit PetN), electrospray ionization mass spectrometry) [Mastigocladus laminosus]; 18935 Da (x * 35313 (subunit FNR) + x * 31934 (cytochrome f) + x * 24886 (cytochrome b) + x * 18935 (subunit PetC) + x * 17311 (subunit PetD) + x * 4197 (subunit PetG) + x * 3971 (subunit PetM) + x * 3477 (subunit PetL) + x * 3197 (subunit PetN), electrospray ionization mass spectrometry) [Spinacia oleracea]; 19294 Da (x * 32269 (cytochrome f) + x * 24709 (cytochrome b) + x * 19294 (subunit PetC) + x * 17528 (subunit PetD) + x * 4057 (subunit PetG) + x * 3841 (subunit PetM) + x * 3530 (subunit PetL) + x * 3303 (subunit PetN), electrospray ionization mass spectrometry) [Mastigocladus laminosus]; 24709 Da (x * 32269 (cytochrome f) + x * 24709 (cytochrome b) + x * 19294 (subunit PetC) + x * 17528 (subunit PetD) + x * 4057 (subunit PetG) + x * 3841 (subunit PetM) + x * 3530 (subunit PetL) + x * 3303 (subunit PetN), electrospray ionization mass spectrometry) [Mastigocladus laminosus]; 24886 Da (x * 35313 (subunit FNR) + x * 31934 (cytochrome f) + x * 24886 (cytochrome b) + x * 18935 (subunit PetC) + x * 17311 (subunit PetD) + x * 4197 (subunit PetG) + x * 3971 (subunit PetM) + x * 3477 (subunit PetL) + x * 3197 (subunit PetN), electrospray ionization mass spectrometry) [Spinacia oleracea]; 31934 Da (x * 35313 (subunit FNR) + x * 31934 (cytochrome f) + x * 24886 (cytochrome b) + x * 18935 (subunit PetC) + x * 17311 (subunit PetD) + x * 4197 (subunit PetG) + x * 3971 (subunit PetM) + x * 3477 (subunit PetL) + x * 3197 (subunit PetN), electrospray ionization mass spectrometry) [Spinacia oleracea]; 32269 Da (x * 32269 (cytochrome f) + x * 24709 (cytochrome b) + x * 19294 (subunit PetC) + x * 17528 (subunit PetD) + x * 4057 (subunit PetG) + x * 3841 (subunit PetM) + x * 3530 (subunit PetL) + x * 3303 (subunit PetN), electrospray ionization mass spectrometry) [Mastigocladus laminosus]; 35313 Da (x * 35313 (subunit FNR) + x * 31934 (cytochrome f) + x * 24886 (cytochrome b) + x * 18935 (subunit PetC) + x * 17311 (subunit PetD) + x * 4197 (subunit PetG) + x * 3971 (subunit PetM) + x * 3477 (subunit PetL) + x * 3197 (subunit PetN), electrospray ionization mass spectrometry) [Spinacia oleracea]
Names used: cytochrome b6f complex [Spinacia oleracea, Mastigocladus laminosus]